Reaction: 3-chloro-D-alanine chloride-lyase (deaminating; pyruvate-forming)
KEGG reaction R01031

Equation:
3-Chloro-D-alanine + H2O <=> Pyruvate + Hydrochloric acid + Ammonia

Compounds:
* H2O (C00001, H2O)
* Ammonia (C00014, NH3)
* Pyruvate (C00022, C3H4O3)
* Hydrochloric acid (C01327, HCl)
* 3-Chloro-D-alanine (C02634, C3H6ClNO2)

Substrate-product pairs:
* Pyruvate / 3-Chloro-D-alanine (RC00426)

Enzymes:
* 3-chloro-D-alanine dehydrochlorinase (EC 4.5.1.2)

Cross-references:
* RHEA: 18876
